MNXR113575: RXN-13100.c

Reaction: H(+) + 2-furoate + H2O2 = furfural + O2 + H2O
Mass and charge balanced.
Compounds:
- H(+) (MNXM1; mnx:PROTON), H, charge 1, SMILES [H+]
- 2-furoate (MNXM4290; chebi:16739), C5H3O3, charge -1, SMILES O=C([O-])C1=CC=CO1
- H2O2 (MNXM732620; chebi:16240), H2O2, charge 0, SMILES [H]OO[H]
- furfural (MNXM54039; chebi:34768), C5H4O2, charge 0, SMILES O=CC1=CC=CO1
- O2 (MNXM735438; chebi:15379), O2, charge 0, SMILES O=O
- H2O (WATER; mnx:WATER), H2O, charge 0, SMILES [H]O[H]

The same reaction in each source database:
- KEGG R10212: Furfural + H2O + Oxygen <=> 2-Furoate + Hydrogen peroxide
- ModelSEED rxn23385 (RXN-13100.c): H2O + O2 + Furfural = H2O2 + H+ + 2-Furoate
